# ModE regulon

Organism: Ralstonia eutropha H16
Source: RegPrecise 3
Regulator type: Transcription factor
Regulation mode: repressor
Size: 3 genes in 1 operons
Method: comparative genomics reconstruction; positions are relative to the first gene's start codon

Regulated operons:
- modA-modB-modC. Site: AGCGCTATATACAGACGTATATTGCGCG at -89 (score 5). Genes: modA (H16_A0677): Molybdenum ABC transporter, periplasmic molybdenum-binding protein ModA (TC 3.A.1.8.1); modB (H16_A0676): Molybdenum transport system permease protein ModB (TC 3.A.1.8.1); modC (H16_A0675): Molybdenum transport ATP-binding protein ModC (TC 3.A.1.8.1).

Biological process: Molybdenum homeostasis
Effector: Molybdate
Regulator family: ModE
Regulator locus tag: H16_A0672
Regulog: ModE - Ralstonia
